Relations of Homo sapiens MIER1 in Comparative Toxicogenomics Database, through Pathway Commons
Pathway Commons computed the links between genes from records about chemicals. Many just mean that two genes share a chemical or a treatment in the cited papers.

MIER1 has its expression controlled by INS [PMID 28628672].
MIER1 is affected by (-)-epigallocatechin 3-gallate [PMID 22079256]; 2-methylcholine [PMID 21179406]; 3-isobutyl-1-methyl-7H-xanthine [PMID 28628672]; FR900359 [PMID 37730182]; N(alpha)-methyl-L-tryptophan [PMID 31054353]; aflatoxin M1 [PMID 30928695]; all-trans-retinoic acid [PMID 33167477]; aristolochic acid A [PMID 33212167]; benzo[a]pyrene [PMID 27901495]; bisphenol A [PMID 28628672, 31601247]; caffeine [PMID 35688186]; cyclosporin A [PMID 25562108]; dexamethasone [PMID 28628672]; dicrotophos [PMID 28302478]; folic acid [PMID 21867686]; geldanamycin [PMID 26705709]; hydrogen peroxide [PMID 20044591]; indometacin [PMID 28628672]; methyl methanesulfonate [PMID 23649840]; pentanal [PMID 26079696]; perfluorooctane-1-sulfonic acid [PMID 27153767]; polychlorobiphenyl [PMID 21334430]; potassium chromate [PMID 22079256]; sunitinib [PMID 31533062]; testosterone [PMID 33359661].
MIER1 is affected by titanium dioxide [PMID 34973136]; valproic acid [PMID 23179753, 29154799].